Type: protein
Organism: Homo sapiens

Targets:
1. [this protein] up-regulates NOTCH (protein family) by binding. PMID 22117070
2. [this protein] up-regulates NOTCH1 by binding. PMID 22117070
3. [this protein] up-regulates NOTCH2 by binding. PMID 22117070

Regulator: GXYLT2
Identifier: A0PJZ3
Protein name: Glucoside xylosyltransferase 2